Text mining of the figure suggests these Homo sapiens genes: HGF, IGF1, SAMD9L

Caption: At the tissue level, different molecules affect CECs by modulating the PI3K/AKT signalling pathway in vivo and in vitro. Some factors are extracellular, such as wounds, some drugs (AST, CsA, AA, and C3G), and some biological or chemical stimulants (LPS, EPS, and NM). Moreover, some factors exist in cells, such as glucose, insulin, various growth factors related to hyperglycaemia, and hyperosmolarity, which is related to DED.
Paper: The role of the PI3K/AKT signalling pathway in the corneal epithelium: recent updates. Kuangqi Chen, et al. Cell Death Dis. 2022 May;13(5):513. PMC9156734, F4
Pathway figure: Localization and function of different molecules involved in the PI3K/AKT signalling pathway in the CE
